Organism: Homo sapiens
Category: Metabolite Pathway / Drug Action

Compounds and other labels in the diagram:
Rutin

Pathway: Rutin Drug Metabolism Action Pathway (SMP0143827, PW145495)